Tyramine
Gallus gallus, Comparative Toxicogenomics Database, MeSH D014439

Effects on cell and tissue processes:
- [Thiram affects amine metabolic process] which results in decreased abundance of Tyramine, in Heart (PMID 36288636)
